mir142a (ZFIN:ZDB-MIRNAG-090929-151)
Organism: Danio rerio
Type: Gene Ontology causal activity model

Annotated activities:
- mir142a acts causally upstream of or within miRNA-mediated gene silencing by mRNA destabilization (input irf7) [PMID 24165894]
- mir142a acts causally upstream of or within sprouting angiogenesis [PMID 23285103]
- mir142a acts causally upstream of or within T cell differentiation [PMID 24165894]
- mir142a acts causally upstream of or within miRNA-mediated post-transcriptional gene silencing [PMID 23285103]
- mir142a acts causally upstream of or within vasculature development [PMID 23285103]
- mir142a acts causally upstream of or within hematopoietic stem cell differentiation [PMID 24165894]